Regulator: FBN1 (fibrillin 1)
Species: Homo sapiens
Database: CollecTRI2
Regulator class: other regulator or complex
Content: signed links from curated resources and from text mining of abstracts (ExTRI2); counts in brackets are statements of an increase or a decrease

Activated targets (1):
- MMP1 (matrix metallopeptidase 1): SIGNOR (2 up, 0 down); PMID 16442122
